Peptide hydrolase in Acinetobacter baumannii ATCC 19606 = CIP 70.34 = JCM 6841
Subsystem of Curated model of A. baumannii ATCC 19606 (BioModels MODEL2406250008), a genome-scale metabolic model of Acinetobacter baumannii ATCC 19606 = CIP 70.34 = JCM 6841. It holds 2 reactions and 1 gene.

- L-Alanyl-Glycine + H2O → L-Alanine + Glycine in the cytoplasm. L-Alanyl-Glycine peptidase, encoded by PROKKA_02353.
- Glycine-L-Proline + H2O → L-Alanine + Glycine in the cytoplasm. Glycine-L-proline peptidase, encoded by PROKKA_02353.